Arachidonic acid suppresses lung cancer cell growth and modulates lipid metabolism and the ERK/PPARG signaling pathway
Arachidonic acid suppresses lung cancer cell growth and modulates lipid metabolism and the ERK/PPARγ signaling pathway. Lin Wang, et al. Lipids Health Dis. 2025;24(NA). PMC11948643, F7

Schematic representation of the proposed mechanism by which ARA inhibits lipid metabolism through the ERK/PPARγ signaling pathway in lung cancer cells
